MNXR200597: reaction in the MetaNetX namespace

Reaction: a holo-[L-threonyl-carrier protein] + an [MbtD non-ribosomal peptide synthase] + a holo-[MbtE peptidyl-carrier protein] + a holo-[MbtF peptidyl-carrier domain] + a pre-mycobactin + a non-ribosomal peptide synthase + 2 NADP(+) + 2 H2O = a malonyl-[MbtD non-ribosomal peptide synthase] + N6-[(2Z)-unsaturated long-chain fatty acyl]-N6-hydroxy-L-lysyl-[MbtE peptidyl-carrier protein] + N6-hydroxy-L-lysyl-[MbtF peptidyl-carrier domain] + O-(S-2-hydroxybenzoylpantetheine-4'-phosphoryl)-L-serine residue + 2 NADPH + O-[S-(L-threonyl)pantetheine-4'-phosphoryl]-L-serine residue
Not balanced or not checked.
Compounds:
- a holo-[L-threonyl-carrier protein] (MNXM1089876; metacycM:holo-L-Threonyl-Carrier-Proteins), C14H25N3O8PS*2, charge -1, SMILES [*]N[C@@H](COP(=O)([O-])OCC(C)(C)[C@@H](O)C(=O)NCCC(=O)NCCS)C([*])=O
- an [MbtD non-ribosomal peptide synthase] (MNXM1562982; metacycM:MbtD), C14H25N3O8PS*2, charge -1, SMILES [*]N[C@@H](COP(=O)([O-])OCC(C)(C)[C@@H](O)C(=O)NCCC(=O)NCCS)C([*])=O
- a holo-[MbtE peptidyl-carrier protein] (MNXM1562983; metacycM:MbtE), C14H25N3O8PS*2, charge -1, SMILES [*]N[C@@H](COP(=O)([O-])OCC(C)(C)[C@@H](O)C(=O)NCCC(=O)NCCS)C([*])=O
- a holo-[MbtF peptidyl-carrier domain] (MNXM1562984; metacycM:MbtF), C14H25N3O8PS*2, charge -1, SMILES [*]N[C@@H](COP(=O)([O-])OCC(C)(C)[C@@H](O)C(=O)NCCC(=O)NCCS)C([*])=O
- a pre-mycobactin (MNXM1563061; metacycM:Pre-Mycobactin), C39H58N5O10*, charge 0, SMILES [*]CCCCCCCCCC/C=C/C(=O)N(O)CCCCC(NC(=O)C1N=C(C2=CC=CC=C2O)OC1C)C(=O)OCCC(=O)NC1CCCCN(O)C1=O
- a non-ribosomal peptide synthase (MNXM163262; metacycM:Non-ribosomal-peptide-synthetases), C14H25N3O8PS*2, charge -1, SMILES [*]N[C@@H](COP(=O)([O-])OCC(C)(C)[C@@H](O)C(=O)NCCC(=O)NCCS)C([*])=O
- NADP(+) (MNXM5; chebi:58349), C21H25N7O17P3, charge -3, SMILES NC(=O)C1=CC=C[N+]([C@@H]2O[C@H](COP(=O)([O-])OP(=O)([O-])OC[C@H]3O[C@@H](N4C=NC5=C4N=CN=C5N)[C@H](OP(=O)([O-])[O-])[C@@H]3O)[C@@H](O)[C@H]2O)=C1
- H2O (WATER; mnx:WATER), H2O, charge 0, SMILES [H]O[H]
- a malonyl-[MbtD non-ribosomal peptide synthase] (MNXM1562973; metacycM:Malonyl-NRPS), C17H26N3O11PS*2, charge -2, SMILES [*]N[C@@H](COP(=O)([O-])OCC(C)(C)[C@@H](O)C(=O)NCCC(=O)NCCSC(=O)CC(=O)[O-])C([*])=O
- N6-[(2Z)-unsaturated long-chain fatty acyl]-N6-hydroxy-L-lysyl-[MbtE peptidyl-carrier protein] (MNXM1563008; metacycM:N-fatty-acyl-N-hydroxy-L-lysine-MbtE), C33H59N5O11PS*3, charge 0, SMILES [*]CCCCCCCCCC/C=C\C(=O)N(O)CCCC[C@H]([NH3+])C(=O)SCCNC(=O)CCNC(=O)[C@H](O)C(C)(C)COP(=O)([O-])OC[C@H](N[*])C([*])=O
- N6-hydroxy-L-lysyl-[MbtF peptidyl-carrier domain] (MNXM1563009; metacycM:N-hydroxy-L-lysyl-MbtF), C20H38N5O10PS*2, charge 0, SMILES [*]N[C@@H](COP(=O)([O-])OCC(C)(C)[C@@H](O)C(=O)NCCC(=O)NCCSC(=O)[C@@H]([NH3+])CCCCNO)C([*])=O
- O-(S-2-hydroxybenzoylpantetheine-4'-phosphoryl)-L-serine residue (MNXM158841; chebi:86462), C21H30N3O10PS*2, charge 0, SMILES [*]N[C@@H](COP(=O)(O)OCC(C)(C)[C@@H](O)C(=O)NCCC(=O)NCCSC(=O)C1=C(O)C=CC=C1)C([*])=O
- NADPH (MNXM738702; chebi:57783), C21H26N7O17P3, charge -4, SMILES NC(=O)C1=CN([C@@H]2O[C@H](COP(=O)([O-])OP(=O)([O-])OC[C@H]3O[C@@H](N4C=NC5=C4N=CN=C5N)[C@H](OP(=O)([O-])[O-])[C@@H]3O)[C@@H](O)[C@H]2O)C=CC1
- O-[S-(L-threonyl)pantetheine-4'-phosphoryl]-L-serine residue (MNXM743452; chebi:144927), C18H33N4O10PS*2, charge 0, SMILES [*]N[C@@H](COP(=O)([O-])OCC(C)(C)[C@@H](O)C(=O)NCCC(=O)NCCSC(=O)[C@@H]([NH3+])[C@@H](C)O)C([*])=O
EC numbers: 2.3.1

The same reaction in each source database:
- MetaCyc RXN185E-14: a salicyl-[non-ribosomal peptide synthase] + an L-threonyl-[L-threonyl-carrier protein] + N6-[(2Z)-unsaturated long-chain fatty acyl]-N6-hydroxy-L-lysyl-[MbtE peptidyl-carrier protein] + a malonyl-[MbtD non-ribosomal peptide synthase] + N6-hydroxy-L-lysyl-[MbtF peptidyl-carrier domain] + 2 NADPH => a pre-mycobactin + a non-ribosomal peptide synthase + a holo-[L-threonyl-carrier protein] + a holo-[MbtE peptidyl-carrier protein] + a holo-[MbtF peptidyl-carrier domain] + an [MbtD non-ribosomal peptide synthase] + 2 H2O + 2 NADP+
